Target: SYT17
Organism: Homo sapiens
Identifier: Q9BSW7
Protein name: Synaptotagmin-17

Regulation collected from pathway and interaction resources:
Binding partners, no direction known: APTX [HPRD, SPIKE; PMID 16713569, 17145710]; CCDC85B [HPRD, SPIKE; PMID 16189514]; CHMP4A [HINT, HPRD, HuRI, IntAct, SPIKE; PMID 16730941, 16189514, 25416956, 31515488, 17145710]; MID2 [HINT, HuRI, IntAct; PMID 33961781, 25416956, 32296183]; NINL [HPRD, SPIKE; PMID 16189514]; TRAF2 [HuRI, IntAct; PMID 25416956, 32296183]; TSC22D4 [HPRD, SPIKE; PMID 16189514, 17145710]

Intercellular roles and location: intracellular